MetaCyc pathway: L-dopa and L-dopachrome biosynthesis

3 reactions in ModelSEED biochemistry, ordered through shared intermediates.

1. rxn01497 | L-Tyrosine,L-dopa:oxygen oxidoreductase | O2 + L-Tyrosine => H2O + Dopaquinone | EC 1.10.3.1, 1.14.18.1
2. rxn11972 | R02962 | Dopaquinone => H+ + Leucodopachrome
3. rxn02609 | R03672 | L-Dopa + L-Dopachrome <=> Dopaquinone + Leucodopachrome

Classes: Other Biosynthesis